Relations of Homo sapiens BDNF in Comparative Toxicogenomics Database, through Pathway Commons
Gene-to-gene relations here were derived automatically, often by joining two papers through a shared chemical. They need not mean that one gene acts on the other.

BDNF catalyses a step that precedes the step catalysed by AGT [PMID 17172126, 17666345]; IFNG [PMID 17172126, 28242320, 34352350]; INS [PMID 17172126, 20960276, 26364587]; NOS3 [PMID 17172126, 20562903]; TNF [PMID 17172126, 32613688].
BDNF changes the state of AKT1 [PMID 1374684, 1381348, 2466336, 2833705, 7543144, 7624799 and 115 more]; APLP1 [PMID 16150056]; BID [PMID 15126337, 17172126]; CACNA1C; CASP3 [PMID 10222263, 15126337, 17172126]; CASP7 [PMID 10222263, 17172126]; CCL5 [PMID 13678430, 17172126]; CHRM1 [PMID 9224827, 9495826, 10069518, 10101037, 10860942, 30102254 and 1 more]; CHRM2 [PMID 9224827, 10069518, 10101037, 30200437]; CHRM3 [PMID 9224827, 9495826, 10069518, 10101037, 12435818, 30200437]; CHRM4 [PMID 9224827, 9495826, 10069518, 10101037, 16709648, 30200437]; CHRNA1 [PMID 16931985, 22461452, 30200437]; CHRNA10 [PMID 18602458, 30200437]; CHRNA2 [PMID 9454827, 30200437]; CHRNA3 [PMID 7891159, 9454827, 15885267, 16931985, 30200437, 34628512]; CHRNA4 [PMID 9454827, 11517245, 12604691, 14645658, 15733544, 15885267 and 8 more]; CHRNA7 [PMID 12626641, 30200437]; CHRNA9 [PMID 18602458, 30200437]; CHRNB1 [PMID 16931985, 22461452, 30200437]; CHRNB2 [PMID 7891159, 11517245, 12604691, 14645658, 15733544, 15885267 and 8 more]; CHRNB4 [PMID 7891159, 9454827, 16931985, 30200437, 34628512]; CHRND [PMID 16931985, 22461452, 30200437]; CHRNE [PMID 16931985, 22461452, 30200437]; CHRNG [PMID 22461452, 30200437]; CREB1.
BDNF changes the state of CSF2 [PMID 9606035, 30200437]; CXCL10 [PMID 13678430, 17172126]; CYCS [PMID 10222263, 10356289, 10358093, 17172126]; EIF4E; EIF4EBP1; GUCY1A1 [PMID 17172126]; GUCY1B1 [PMID 17172126]; HPRT1 [PMID 17172126, 22303861, 28454271]; IDO1 [PMID 16834326, 17172126]; IFNG [PMID 13678430, 17172126]; IL10 [PMID 13678430, 17172126]; IL5 [PMID 13678430, 17172126]; MAPK1; MAPK3; MT1A [PMID 10548558, 17172126]; PARP1 [PMID 10811113, 15126337, 16024610, 17172126]; PTK2 [PMID 9388267, 9706149, 9755104, 10811113, 10828028, 12606818 and 5 more]; TK1 [PMID 17172126, 22303861, 28454271]; TNF [PMID 13678430, 17172126].
BDNF controls expression of APP [PMID 16150056]; ARC; CNTN1 [PMID 33713149]; DLG4 [PMID 33713149]; E2F2 [PMID 33713149]; ENO2 [PMID 29698629]; FOXM1 [PMID 33713149]; FZD10 [PMID 33713149]; GABRA2 [PMID 33713149]; GAP43; GFAP [PMID 33713149]; GLI1 [PMID 33713149]; GRIA2 [PMID 33713149]; GRIN1 [PMID 33713149]; GRIN2A [PMID 33713149]; GRIN2B [PMID 33713149]; HES3 [PMID 33713149]; HOXB1 [PMID 33713149]; INHBE [PMID 33713149]; LEF1 [PMID 33713149]; MAP2 [PMID 29698629, 33713149]; NEFL [PMID 29698629]; NEFM [PMID 29698629]; NTRK2 [PMID 19182380]; PRL [PMID 19997080].
BDNF controls expression of RBFOX3 [PMID 33713149]; S100B [PMID 33713149]; SCN2A [PMID 33713149]; SLC17A6 [PMID 33713149]; SLC17A7 [PMID 33713149]; SOD2; TERT [PMID 33713149]; TUBB3 [PMID 33713149].
BDNF controls production of acetylcholine [PMID 30200437]; nitric oxide [PMID 17172126].
BDNF has its expression controlled by APP; BMAL1 [PMID 18815592, 19083991, 21368041, 22194569, 24201284, 29061316 and 2 more]; HIPK2 [PMID 20573984]; MIR497 [PMID 35410500]; MT2A [PMID 34623211]; NLRX1 [PMID 35410500]; NOG [PMID 27188386]; NTRK2 [PMID 24394491]; SNHG12 [PMID 35410500].
BDNF has its state changed by ATOX1 [PMID 23135810, 32278528]; ATP7A [PMID 11350187, 14985339, 15467011, 15923132, 21336677, 23135810 and 5 more]; ATP7B [PMID 16549536, 23135810, 24368744, 24522273, 32278528]; CLDN3 [PMID 23053666, 23135810]; CLDN4 [PMID 23053666, 23135810]; CYP2A6 [PMID 16790237]; CYP2C19 [PMID 20217574, 21803431]; MTHFR [PMID 23135810, 24583748]; SCO1 [PMID 21563821, 23135810]; SCO2 [PMID 21563821, 23135810, 23345593]; SELENBP1 [PMID 23135810, 23720494]; SLC31A1 [PMID 23135810, 25594011, 32278528]; SLC31A2 [PMID 23135810, 24522273]; SMIM1 [PMID 23135810, 23720494].
BDNF is affected by (+)-epicatechin-3-O-gallate [PMID 29061316]; (-)-epigallocatechin 3-gallate [PMID 29061316]; (20S)-ginsenoside Rg3 [PMID 24394491]; 1-bromopropane [PMID 19189864, 23266320]; 17beta-estradiol [PMID 23373633, 29425760, 31646340, 32045791]; 2-(2-amino-3-methoxyphenyl)chromen-4-one [PMID 21040763, 30130557]; 2-palmitoylglycerol [PMID 37199045]; 3,3',5,5'-tetrabromobisphenol A [PMID 28564613, 30055667, 35950316]; 4,4'-sulfonyldiphenol [PMID 31601247, 33749030]; 5-aza-2'-deoxycytidine [PMID 16367923, 19476549]; Aroclor 1254 [PMID 24394491]; Arsenic Trioxide [PMID 16711005]; Atractylone [PMID 35104500]; CGP 52608 [PMID 28238834]; Copper [PMID 24690739, 30911355]; Delta(9)-tetrahydrocannabinol [PMID 29691375]; LY294002 [PMID 17172126, 19962417, 29061316]; Lithium [PMID 26074776]; Manganese [PMID 30951808, 32659473]; Mercury [PMID 19937285]; N-acetyl-L-cysteine [PMID 26138014]; N-methyl-4-phenylpyridinium [PMID 25234470, 29030221, 29631008, 32059401]; Nicotine [PMID 16790237]; Oxadiazon [PMID 30391265]; S-(1,2-dichlorovinyl)-L-cysteine [PMID 35811015].
BDNF is affected by Silver [PMID 26551752]; aflatoxin B1 [PMID 22100608, 27153756]; all-trans-retinoic acid [PMID 21934132]; anthra[1,9-cd]pyrazol-6(2H)-one [PMID 22261313]; arachidonic acid [PMID 16704987]; aristolochic acid A [PMID 33212167]; arsenite(3-) [PMID 23744399, 23974009, 31646340]; atrazine [PMID 18585445, 31185338]; benzo[a]pyrene [PMID 21839799, 22610609, 27901495, 32234424]; benzo[a]pyrene diol epoxide I [PMID 19150397, 20018196]; bisphenol A [PMID 23185968, 23535407, 25181051, 26186136, 27103539, 29275510 and 4 more]; bucladesine [PMID 19189864]; bupivacaine [PMID 35410500]; cabergoline [PMID 35104500]; cadmium atom [PMID 31646340]; cadmium dichloride [PMID 26138014]; calcitriol [PMID 16002434]; cannabidiol [PMID 30096889]; carbaryl [PMID 35292247]; chelator [PMID 30911355]; chlorpyrifos [PMID 17893397, 29626809, 30200437, 33011216]; chondroitin sulfate; cisplatin [PMID 27392435]; clopidogrel [PMID 21803431]; colforsin daropate hydrochloride [PMID 19189864, 35917217].
BDNF is affected by crocidolite asbestos [PMID 18687144]; cyclosporin A [PMID 27989131]; deguelin [PMID 33512557]; dermatan sulfate; dexamethasone [PMID 15215491, 25047013, 29111458, 31518422]; diethylstilbestrol [PMID 36621641]; dioxygen [PMID 26095976]; disulfiram [PMID 24690739]; dorsomorphin [PMID 27188386]; doxorubicin [PMID 29803840]; ethyl methanesulfonate [PMID 23649840]; etoposide [PMID 20573984]; formaldehyde [PMID 19904815, 23649840]; fulvestrant [PMID 31601247, 31646340]; gallic acid [PMID 29061316, 34408198]; gallocatechin [PMID 29061316]; gemcitabine [PMID 20531411]; haloperidol [PMID 29182611]; heroin [PMID 17715210]; hydrogen peroxide [PMID 29061316]; malathion [PMID 35292247]; mercury dibromide [PMID 27188386]; methamphetamine [PMID 16039058, 27373168, 34461196]; methyl methanesulfonate [PMID 23649840]; methylglyoxal [PMID 25933243].
BDNF is affected by methyllycaconitine [PMID 16790237]; methylmercury chloride [PMID 28001369, 35527009]; methylmercury compound [PMID 20631062]; methylphenidate [PMID 24394491]; mifepristone [PMID 17464718]; nickel atom [PMID 25583101]; olanzapine [PMID 12478621, 17442489, 29182611]; paraquat [PMID 26074776, 29454966, 32680482, 34623211, 34655599]; perfluorohexanesulfonic acid [PMID 34140927]; permethrin [PMID 19017407, 37047231]; phosphorothioic O,O,S-acid [PMID 35292247]; potassium chromate [PMID 22714537]; progesterone [PMID 18070364]; propanal [PMID 26079696]; pyrrolidine dithiocarbamate [PMID 22261313]; rotenone [PMID 29955902]; sodium arsenite [PMID 12760830]; sodium fluoride [PMID 30130557]; sulforaphane [PMID 25933243, 31838189]; tamoxifen [PMID 14699072]; taurine [PMID 23744399]; terpene [PMID 24394491]; tert-butyl hydroperoxide [PMID 15336504]; tetrodotoxin [PMID 26095976]; torcetrapib [PMID 23228038].
BDNF is affected by triacsin C [PMID 16704987]; trichostatin A [PMID 19476549, 24935251]; valproic acid [PMID 10689198, 23179753, 24383497, 24935251, 25979313, 28001369 and 1 more]; zearalenone [PMID 24412706]; zinc sulfate [PMID 16330358].
BDNF is in a complex with RORA.